Lrp1b: innate immunity interactions
Curated in InnateDB. Organism: Mus musculus.

- Zfp322a interacts with Lrp1b (physical association; Lrp1b dna). chromatin immunoprecipitation array, embryonic stem cell line, PMID 24550733